White Spot Syndrome Virus Triggers a Glycolytic Pathway in Shrimp Immune Cells (Hemocytes) to Benefit Its Replication
White Spot Syndrome Virus Triggers a Glycolytic Pathway in Shrimp Immune Cells (Hemocytes) to Benefit Its Replication. Yen Siong Ng, et al. Front Immunol. 2022;13:901111. PMC9289281, F1

Schematic diagram of [U-13C] glucose entering TCA cycle via glycolysis. Detected 13C metabolites in this study are shown in white font within black boxes. Red circles represent carbon-13 (13C) and white circles represent carbon-12 (12C). This diagram was adapted and modified from McDonald et al. () and Courtney et al. (). For metabolites, Glc, Glucose; G6P, Glucose-6-phosphate; F6P, Fructose-6-phosphate; FBP, Fructose 1,6-biphosphate; G3P, Glyceraldehyde-3-phosphate; DHAP, Dihydroxyacetone phosphate; 13BP, 1,3-Bisphosphoglycerate; 3PG, 3-Phosphoglycerate; 2PG, 2-Phosphoglycerate; PEP, Phosphoenolpyruvate; Pyr, Pyruvate; Lac, Lactate; Ac-CoA, Acetyl-CoA; Cit, Citrate; Ict, Isocitrate; αKG, α-Ketoglutarate; Suc, Succinate; Fum, Fumarate; Mal, Malate; and Oac, Oxaloacetate. For enzymes, HK, Hexokinase; PFK, Phosphofructokinase; PK, Pyruvate kinase; and LDH, Lactate dehydrogenase.

Possible Mus musculus genes, matched automatically to the figure's text: pk, Hk, Cit, Mal
